Rbm4b (MGI:MGI:1913954)
Organism: Mus musculus
Type: Gene Ontology causal activity model

Annotated activities:
- Rbm4b acts causally upstream of or within positive regulation of gene expression [direct assay: PMID 17264215]